Caption: Gibberellin biosynthetic and signaling pathways following GA 3treatment. (A) Gibberellin biosynthetic pathway; (B) Gibberellin signaling pathway; (C) Heat map:differentially expressed grape genes with roles in GA biosynthesis and signaling following GA3 treatment in this study. Different shades of red and green denote the extent of the change according to the color bar provided (log2 ratio of control); white indicates no change. GGPP, trans-geranyl-geranyl diphosphate; CDP, ent-copalyl diphosphate; CPS, copalyl diphosphate synthase; GA13ox, GA 13-oxidase; GA2ox, GA 2-oxidase; GA20ox, GA 20-oxidase; GA3ox, GA 3-oxidase; KAO,ent-kaurenoic acid oxidase; KO,ent-kaurene oxidase; KS,ent-kaurene synthase. I, first stage of gibberellin biosynthesis; II, second stage of gibberellin biosynthesis; III, third stage of gibberellin biosynthesis.
Paper: Gibberellin-induced changes in the transcriptome of grapevine (Vitis labrusca × V. vinifera) cv. Kyoho flowers. Chenxia Cheng, et al. BMC Genomics. 2015;16(1):128. PMC4348105, F1
Pathway figure: Gibberellin biosynthetic and signaling pathways following GA 3treatment
